Cross-talk between EpCAM signaling and the Wnt pathway
Molecular Biology of Liver Cancer Stem Cells. Naoki Oishi, et al. Liver Cancer. 2014 May;3(2):71-84. PMC4057789, Fig. 1

Overview of cross-talk between EpCAM signaling and the Wnt pathway. Following cleavage by TACE/PS-2, EpICD translocates to the nucleus in a multiprotein complex. This nuclear complex binds the promoters of genes involved in cell cycle regulation and stemness. EpCAM regulates Nanog, Oct4, Klf4, Sox2, and Myc.

Automatic matches of the figure's words to Homo sapiens gene names (unchecked): FHL2, GSK3B, APC, CTNNB1, NANOG, SOX2, MYC, EPCAM
